Pathway figure: Gasdermins in pore formation and pyroptotic cell death
Paper: Biological Functions of Gasdermins in Cancer: From Molecular Mechanisms to Therapeutic Potential. Man Wang, et al. Front Cell Dev Biol. 2021;9:638710. PMC7901903, FIGURE 1
Text mining of the figure suggests these Homo sapiens genes: RHO, GSDMA, GSDMB, GSDMD, GSDME

Caption: The role of gasdermins in pore formation and pyroptotic cell death. The extrinsic pathway of apoptosis is triggered by interaction between death ligands and death receptors. The death receptor-mediated process involves the assembly of the death-inducing signaling complex (DISC) that induces the activation of caspase-8. GSDMC is cleaved into two fragments by caspase-8, generating an N-terminal functional domain and a C-terminal repressor domain. The released GSDMC-NT exerts its pore-forming effect. Caspase-8 can cleave caspase-3. Active caspase-3 proteolytically processes GSDME, producing GSDME-NT to form pores on the cell membrane and induce pyroptosis. GSDME-NT is able to permeabilize the mitochondrial membrane that leads to the leakage of cyto c. The translocation of cyto c to the cytosol can induce the activation of caspase-9 that processes pro-caspase-3 into active caspase-3. These events ultimately augment the apoptotic signaling cascade. GSDMA3-NT binds membrane lipids to form pores and triggers pyroptotic cell death. GSDMA3-NT combines with the cytosolic chaperone Hsp90 for mitochondrial targeting. Hsp90 escorts GSDMA3-NT to the mitochondrial transport receptor Tom70, leading to the generation of ROS. Mitochondrial dysfunction can result in the activation of caspase-9, which then processes pro-caspase-3 into caspase-3. GSDMB can be cleaved by caspase-1, -3, -4, -6, and -7. The unmasked N-terminal domain punches massive holes in the cell membrane. The canonical inflammasome sensors recognize various DAMPs and PAMPs and activate caspase-1. Upon activation, caspase-1 cleaves GSDMD, releasing the N-terminal effector domain from the C-terminal inhibitory domain. GSDMD-NT interacts with phosphoinositides residing on the inner leaflet of the cell membrane and oligomerizes to generate membrane pores. This event leads to cell lysis and the release of intracellular contents. Caspase-1 also cleaves the inactive proforms of IL-1β and IL-18 to generate biologically active cytokines. GSDMD-NT pores serve as a conduit for the passage of mature IL-1β and IL-18. Alternatively, caspase-4, -5, and -11 are activated by sensing intracellular LPS. Active caspase-4, -5, and -11 cleave GSDMD within the linker domain. GSDMD-NT pores mediate potassium efflux, which in turn activates the canonical inflammasome signaling. Tom70, translocase of mitochondrial outer membrane 70; Hsp90, heat shock protein 90; cyto c, cytochrome c; ROS, reactive oxygen species; dsDNA, double-stranded DNA; ATP, adenosine triphosphate; LPS, lipopolysaccharide; GSDMA-E, gasdermin A-E; GSDMA-E-N T, the N-terminal domain of GSDMA-E; IL-1β, interleukin-1β; IL-18, interleukin-18.
